PPP5C
Organism: Homo sapiens

Complexes listed under this subunit:
1. PPP5C x2 [PDB; PDB:3h66, PDB:5ui1, PDB:3h60, PDB:3h69, PDB:1wao, PDB:1s95, PDB:3h64, PDB:3h67]